3,8-dihydroxy-6H-dibenzo(b,d)pyran-6-one
Rattus norvegicus, Comparative Toxicogenomics Database, MeSH C026423

Interactions in context:
- 3,8-dihydroxy-6H-dibenzo(b,d)pyran-6-one inhibits the reaction [Doxorubicin results in decreased expression of AMBRA1 protein] (PMID 39725191)
- AMBRA1 protein affects the reaction [3,8-dihydroxy-6H-dibenzo(b,d)pyran-6-one inhibits the reaction [Doxorubicin results in decreased expression of PINK1 protein]] (PMID 39725191)
- AMBRA1 protein affects the reaction [3,8-dihydroxy-6H-dibenzo(b,d)pyran-6-one inhibits the reaction [Doxorubicin results in decreased expression of PRKN protein]] (PMID 39725191)
- AMBRA1 protein affects the reaction [3,8-dihydroxy-6H-dibenzo(b,d)pyran-6-one inhibits the reaction [Doxorubicin results in increased expression of SQSTM1 protein]] (PMID 39725191)
- bardoxolone methyl affects the reaction [AMBRA1 protein affects the reaction [3,8-dihydroxy-6H-dibenzo(b,d)pyran-6-one inhibits the reaction [Doxorubicin results in decreased expression of PINK1 protein]]] (PMID 39725191)
- bardoxolone methyl affects the reaction [AMBRA1 protein affects the reaction [3,8-dihydroxy-6H-dibenzo(b,d)pyran-6-one inhibits the reaction [Doxorubicin results in decreased expression of PRKN protein]]] (PMID 39725191)
- bardoxolone methyl affects the reaction [AMBRA1 protein affects the reaction [3,8-dihydroxy-6H-dibenzo(b,d)pyran-6-one inhibits the reaction [Doxorubicin results in increased expression of SQSTM1 protein]]] (PMID 39725191)
- LONP1 protein affects the reaction [AMBRA1 protein affects the reaction [3,8-dihydroxy-6H-dibenzo(b,d)pyran-6-one inhibits the reaction [Doxorubicin results in decreased expression of PINK1 protein]]] (PMID 39725191)
- LONP1 protein affects the reaction [AMBRA1 protein affects the reaction [3,8-dihydroxy-6H-dibenzo(b,d)pyran-6-one inhibits the reaction [Doxorubicin results in decreased expression of PRKN protein]]] (PMID 39725191)
- LONP1 protein affects the reaction [AMBRA1 protein affects the reaction [3,8-dihydroxy-6H-dibenzo(b,d)pyran-6-one inhibits the reaction [Doxorubicin results in increased expression of SQSTM1 protein]]] (PMID 39725191)
- 3,8-dihydroxy-6H-dibenzo(b,d)pyran-6-one inhibits the reaction [Doxorubicin results in increased expression of BAX protein] (PMID 39725191)
- 3-methyladenine inhibits the reaction [3,8-dihydroxy-6H-dibenzo(b,d)pyran-6-one inhibits the reaction [Doxorubicin results in increased expression of BAX protein]] (PMID 39725191)
- 3,8-dihydroxy-6H-dibenzo(b,d)pyran-6-one inhibits the reaction [Doxorubicin results in decreased expression of BCL2 protein] (PMID 39725191)
- 3-methyladenine inhibits the reaction [3,8-dihydroxy-6H-dibenzo(b,d)pyran-6-one inhibits the reaction [Doxorubicin results in decreased expression of BCL2 protein]] (PMID 39725191)
- 3,8-dihydroxy-6H-dibenzo(b,d)pyran-6-one inhibits the reaction [Doxorubicin results in increased cleavage of CASP3 protein] (PMID 39725191)
- 3-methyladenine inhibits the reaction [3,8-dihydroxy-6H-dibenzo(b,d)pyran-6-one inhibits the reaction [Doxorubicin results in increased cleavage of CASP3 protein]] (PMID 39725191)
- 3,8-dihydroxy-6H-dibenzo(b,d)pyran-6-one inhibits the reaction [Doxorubicin results in decreased expression of PINK1 protein] (PMID 39725191)
- 3-methyladenine inhibits the reaction [3,8-dihydroxy-6H-dibenzo(b,d)pyran-6-one inhibits the reaction [Doxorubicin results in decreased expression of PINK1 protein]] (PMID 39725191)
- PINK1 protein affects the reaction [3,8-dihydroxy-6H-dibenzo(b,d)pyran-6-one inhibits the reaction [Doxorubicin results in decreased expression of PRKN protein]] (PMID 39725191)
- PINK1 protein affects the reaction [3,8-dihydroxy-6H-dibenzo(b,d)pyran-6-one inhibits the reaction [Doxorubicin results in increased expression of SQSTM1 protein]] (PMID 39725191)
- 3,8-dihydroxy-6H-dibenzo(b,d)pyran-6-one inhibits the reaction [Doxorubicin results in decreased expression of PRKN protein] (PMID 39725191)
- 3-methyladenine inhibits the reaction [3,8-dihydroxy-6H-dibenzo(b,d)pyran-6-one inhibits the reaction [Doxorubicin results in decreased expression of PRKN protein]] (PMID 39725191)
- 3,8-dihydroxy-6H-dibenzo(b,d)pyran-6-one inhibits the reaction [Doxorubicin results in increased expression of SQSTM1 protein] (PMID 39725191)
- 3-methyladenine inhibits the reaction [3,8-dihydroxy-6H-dibenzo(b,d)pyran-6-one inhibits the reaction [Doxorubicin results in increased expression of SQSTM1 protein]] (PMID 39725191)

Effects on cell and tissue processes:
- 3,8-dihydroxy-6H-dibenzo(b,d)pyran-6-one inhibits the reaction [Doxorubicin results in increased apoptotic process], in Myoblasts, Cardiac, Cell Line, Transformed (PMID 39725191)
- 3-methyladenine inhibits the reaction [3,8-dihydroxy-6H-dibenzo(b,d)pyran-6-one inhibits the reaction [Doxorubicin results in increased apoptotic process]], in Myoblasts, Cardiac, Cell Line, Transformed (PMID 39725191)
- PINK1 protein affects the reaction [3,8-dihydroxy-6H-dibenzo(b,d)pyran-6-one inhibits the reaction [Doxorubicin results in increased apoptotic process]], in Myoblasts, Cardiac, Cell Line, Transformed (PMID 39725191)
- 3,8-dihydroxy-6H-dibenzo(b,d)pyran-6-one inhibits the reaction [[Doxorubicin results in decreased ATP metabolic process] which results in decreased abundance of Adenosine Triphosphate], in Myoblasts, Cardiac, Cell Line, Transformed (PMID 39725191)
- 3,8-dihydroxy-6H-dibenzo(b,d)pyran-6-one inhibits the reaction [Doxorubicin results in decreased cellular metabolic process], in Myoblasts, Cardiac, Cell Line, Transformed (PMID 39725191)
- 3,8-dihydroxy-6H-dibenzo(b,d)pyran-6-one inhibits the reaction [[Doxorubicin affects regulation of mitochondrial membrane potential] which results in increased mitochondrial depolarization], in Myoblasts, Cardiac, Cell Line, Transformed, Mitochondria (PMID 39725191)
- 3,8-dihydroxy-6H-dibenzo(b,d)pyran-6-one inhibits the reaction [Doxorubicin results in increased mitochondrial depolarization], in Myoblasts, Cardiac, Cell Line, Transformed, Mitochondria (PMID 39725191)
- 3,8-dihydroxy-6H-dibenzo(b,d)pyran-6-one inhibits the reaction [Doxorubicin affects protein lipidation involved in autophagosome assembly], in Myoblasts, Cardiac, Cell Line, Transformed (PMID 39725191)
- AMBRA1 protein affects the reaction [3,8-dihydroxy-6H-dibenzo(b,d)pyran-6-one inhibits the reaction [Doxorubicin affects protein lipidation involved in autophagosome assembly]], in Myoblasts, Cardiac, Cell Line, Transformed (PMID 39725191)
- bardoxolone methyl affects the reaction [AMBRA1 protein affects the reaction [3,8-dihydroxy-6H-dibenzo(b,d)pyran-6-one inhibits the reaction [Doxorubicin affects protein lipidation involved in autophagosome assembly]]], in Myoblasts, Cardiac, Cell Line, Transformed (PMID 39725191)
- LONP1 protein affects the reaction [AMBRA1 protein affects the reaction [3,8-dihydroxy-6H-dibenzo(b,d)pyran-6-one inhibits the reaction [Doxorubicin affects protein lipidation involved in autophagosome assembly]]], in Myoblasts, Cardiac, Cell Line, Transformed (PMID 39725191)
- PINK1 protein affects the reaction [3,8-dihydroxy-6H-dibenzo(b,d)pyran-6-one inhibits the reaction [Doxorubicin affects protein lipidation involved in autophagosome assembly]], in Myoblasts, Cardiac, Cell Line, Transformed (PMID 39725191)
- 3,8-dihydroxy-6H-dibenzo(b,d)pyran-6-one inhibits the reaction [[Doxorubicin results in increased reactive oxygen species metabolic process] which results in increased abundance of Reactive Oxygen Species], in Myoblasts, Cardiac, Cell Line, Transformed (PMID 39725191)
- 3,8-dihydroxy-6H-dibenzo(b,d)pyran-6-one inhibits the reaction [[Doxorubicin results in increased reactive oxygen species metabolic process] which results in increased abundance of Reactive Oxygen Species], in Myoblasts, Cardiac, Cell Line, Transformed, Mitochondria (PMID 39725191)
